EC 2.1.1.69: 5-hydroxyfuranocoumarin 5-O-methyltransferase

Other names: bergaptol 5-O-methyltransferase; bergaptol methyltransferase; bergaptol O-methyltransferase; BMT; furanocoumarin 5-methyltransferase; furanocoumarin 5-O-methyltransferase
Class: Transferases (EC 2.-.-.-) > Transferring one-carbon groups (EC 2.1.-.-) > Methyltransferases (EC 2.1.1.-)
Reaction catalysed:
- a 5-hydroxyfurocoumarin + S-adenosyl-L-methionine = a 5-methoxyfurocoumarin + S-adenosyl-L-homocysteine + H(+)
- bergaptol + S-adenosyl-L-methionine = bergapten + S-adenosyl-L-homocysteine
Rhea reactions: bergaptol + S-adenosyl-L-methionine = bergapten + S-adenosyl-L-homocysteine (RHEA:11808); a 5-hydroxyfurocoumarin + S-adenosyl-L-methionine = a 5-methoxyfurocoumarin + S-adenosyl-L-homocysteine + H(+) (RHEA:18861); 5-hydroxyxanthotoxin + S-adenosyl-L-methionine = isopimpinellin + S-adenosyl-L-homocysteine (RHEA:24894)
Comments:
- Converts bergaptol into bergapten, which has therapeutic potential in the treatment of psoriasis as it has photosensitizing and antiproliferative activities.
- Methylates the 5-hydroxy group of some hydroxy- and methylcoumarins, such as 5-hydroxyxanthotoxin, but has little activity on non-coumarin phenols; caffeate, 5-hydroxyferulate and daphnetin are not substrates.
- Cu(2+), Zn(2+) and Co(2+) cause enzyme inhibition.
- See also EC 2.1.1.70.
- Formerly EC 2.1.1.92.
Pathways recorded on its proteins:
- Aromatic compound metabolism (2)
- Secondary metabolite biosynthesis (2)

Swiss-Prot proteins (4 in 3 organisms):
- Ammi majus (Bishop's weed): BMT (Q6T1F6)
- Glehnia littoralis (Beach silvertop) (Phellopterus littoralis): BMT (A8J6X1)
- Kitagawia praeruptora (Peucedanum praeruptorum): BMT (A0A166U5H3), COMT-S (A0A4P8DY91)
